Drug: Cerium oxalate
KEGG drug D07103

## Properties
* Formula: C6Ce2O12
* Exact mass: 543.7499
* Mol weight: 544.29

## Efficacy
* Anti-emetic

## Interactions
* Drug interaction

## Class
* Gastrointestinal agent
* DG01762  Antiemetic

## Classification
* Anatomical Therapeutic Chemical (ATC) classification > A ALIMENTARY TRACT AND METABOLISM > A04 ANTIEMETICS AND ANTINAUSEANTS > A04A ANTIEMETICS AND ANTINAUSEANTS > A04AD Other antiemetics > A04AD02 Cerium oxalate
* Risk category of Japanese OTC drugs > Designated second-class OTC drugs > Inorganic and organic chemicals > Cerium oxalate
* Risk category of Japanese OTC drugs > Second-class OTC drugs > Inorganic and organic chemicals > Cerium oxalate
* Drug groups > Gastrointestinal agent > DG01762  Antiemetic

## Comment
* ATC code: A04AD02

## Cross-references
* CAS: 139-42-4
* PubChem: 96024422
* LigandBox: D07103
* NIKKAJI: J231.078C
